Kinase: Met (met proto-oncogene, receptor tyrosine kinase)
Organism: Mus musculus
Source: PhosphoSitePlus kinase-substrate dataset
Notation: residue and position, then seven residues on each side, with modifiable residues in lower case

Substrates (3):
- Gab1 (growth factor receptor bound protein 2-associated protein 1): Y407 DASsQDCyDIPRtFP (in vitro); Y628 KGDKQVEyLDLDLDs (in vitro); Y373 ASDtDSSyCIPPPAG (in vitro); Y285 TEADGELyTFNTPSG (in vitro); Y448 GEELDENyVPMNPNs (in vitro); Y590 SHDSEENyVPMNPNL (in vitro); Y473 EPIQEPNyVPMtPGT (in vitro); Y660 MADERVDyVVVDQQK (in vitro); Y307 MRHVsISyDIPPtPG (in vitro)
- Met (met proto-oncogene, receptor tyrosine kinase): Y1233 DMyDKEyysVHNKtG in PK_Tyr_Ser-Thr (in vivo); Y1232 rDMyDKEyysVHNKt in PK_Tyr_Ser-Thr (in vivo)
- Ralgds (ral guanine nucleotide dissociation stimulator): Y752 DVDNGNMyKSILVTS in RA (in vivo)
